Pathway: D-glycero-D-manno-heptose 7-phosphate biosynthesis
Organism: Wolinella succinogenes (strain ATCC 29543 / DSM 1740 / CCUG 13145 / JCM 31913 / LMG 7466 / NCTC 11488 / FDC 602W) (Vibrio succinogenes)

Class: Carbohydrate biosynthesis

Sub-pathway: D-glycero-alpha-D-manno-heptose 7-phosphate and D-glycero-beta-D-manno-heptose 7-phosphate from sedoheptulose 7-phosphate
Step 1 of 1: Phosphoheptose isomerase, gene gmhA (WS0681), UniProt Q7M9U0, EC 5.3.1.28
  2 D-sedoheptulose 7-phosphate = D-glycero-alpha-D-manno-heptose 7-phosphate + D-glycero-beta-D-manno-heptose 7-phosphate [RHEA:27489]
  Cofactors: Zn(2+)
  Location: Cytoplasm
  Evidence for the pathway: by sequence model
